Organism: Brevibacillus brevis (strain 47 / JCM 6285 / NBRC 100599)

Sub-pathway: L-isoleucine from 2-oxobutanoate
Step 2 of 4: Ketol-acid reductoisomerase (NADP(+)), gene ilvC (BBR47_16200), UniProt C0Z9C7, EC 1.1.1.86
  (2R)-2,3-dihydroxy-3-methylbutanoate + NADP(+) = (2S)-2-acetolactate + NADPH + H(+) [RHEA:22068]
  (2R,3R)-2,3-dihydroxy-3-methylpentanoate + NADP(+) = (S)-2-ethyl-2-hydroxy-3-oxobutanoate + NADPH + H(+) [RHEA:13493]
  Cofactors: Mg(2+)
  Function: Involved in the biosynthesis of branched-chain amino acids (BCAA). Catalyzes an alkyl-migration followed by a ketol-acid reduction of (S)-2-acetolactate (S2AL) to yield (R)-2,3-dihydroxy-isovalerate. In the isomerase reaction, S2AL is rearranged via a Mg-dependent methyl migration to produce 3-hydroxy-3-methyl-2-ketobutyrate (HMKB). In the reductase reaction, this 2-ketoacid undergoes a metal-dependent reduction by NADPH to yield (R)-2,3-dihydroxy-isovalerate.
  Evidence for the pathway: by sequence model

Pathway: L-isoleucine biosynthesis (amino-acid biosynthesis) in Brevibacillus brevis (strain 47 / JCM 6285 / NBRC 100599).
